MNXR198659: FMNH2:NAD(P)+ oxidoreductase

Reaction: FMNH2 (MNXM1107623) + NAD(P) (MNXM137) = FMN (MNXM1364147) + NAD(P)H (MNXM162231)
Not balanced or not checked.
Compounds:
- FMNH2 (MNXM1107623; chebi:57618), C17H21N4O9P, charge -2, SMILES CC1=C(C)C=C2C(=C1)NC1=C(NC(=O)NC1=O)N2C[C@H](O)[C@H](O)[C@H](O)COP(=O)([O-])[O-]
- NAD(P) (MNXM137; metacycM:NAD-P-OR-NOP), C21H25N7O14P2*, charge -1, SMILES [*]O[C@@H]1[C@H](O)[C@@H](COP(=O)([O-])OP(=O)([O-])OC[C@H]2O[C@@H]([N+]3=CC=CC(C(N)=O)=C3)[C@H](O)[C@@H]2O)O[C@H]1N1C=NC2=C(N)N=CN=C21
- FMN (MNXM1364147; chebi:17621), C17H21N4O9P, charge 0, SMILES CC1=C(C)C=C2C(=C1)N=C1C(=O)NC(=O)N=C1N2C[C@H](O)[C@H](O)[C@H](O)COP(=O)(O)O
- NAD(P)H (MNXM162231; metacycM:NADH-P-OR-NOP), C21H26N7O14P2*, charge -2, SMILES [*]O[C@@H]1[C@H](O)[C@@H](COP(=O)([O-])OP(=O)([O-])OC[C@H]2O[C@@H](N3C=CCC(C(N)=O)=C3)[C@H](O)[C@@H]2O)O[C@H]1N1C=NC2=C1N=CN=C2N
EC numbers: 1.5.1.39 (FMN reductase [NAD(P)H])

The same reaction in each source database:
- ModelSEED rxn19711 (FMNH2:NAD(P)+ oxidoreductase; FMN reductase [NAD(P)H]; FMNREDUCT-RXN.c; FRG): FMNH2 + NAD-P-OR-NOP = FMN + H+ + NADH-P-OR-NOP
